Reaction: H2O + GXXG <-> hydrolyzed GXXG (SABIO-RK)

Bacteroides ovatus: beta-glucosidase (EC 3.2.1.21), BACOVA_02644 (A7LXS8). Source: A discrete genetic locus confers xyloglucan metabolism in select human gut Bacteroidetes (PMID 24463512).
  - GXXG + H2O => hydrolyzed GXXG
  values for wildtype BoGH3A His-tagged, pH 7.6, 37.0 °C: kcat/Km(GXXG) 3410 M^-1 s^-1